Pathway: protoporphyrin-IX biosynthesis
Organism: Gluconobacter oxydans (strain 621H) (Gluconobacter suboxydans)

Class: Porphyrin-containing compound metabolism

Sub-pathway: coproporphyrinogen-III from 5-aminolevulinate
Step 4 of 4: Uroporphyrinogen decarboxylase, gene hemE (GOX1037), UniProt Q5FS38, EC 4.1.1.37
  uroporphyrinogen III + 4 H(+) = coproporphyrinogen III + 4 CO2 [RHEA:19865]
  Location: Cytoplasm
  Evidence for the pathway: by sequence model
